MNXR168666: reaction in the MetaNetX namespace

Reaction: prostaglandin D2 + H(+) + glycerol = prostaglandin D2-1-glycerol ester + H2O
Mass and charge balanced.
Compounds:
- prostaglandin D2 (MNXM1105793; chebi:57406), C20H31O5, charge -1, SMILES CCCCC[C@H](O)/C=C/[C@H]1C(=O)C[C@H](O)[C@@H]1C/C=C\CCCC(=O)[O-]
- H(+) (MNXM1; mnx:PROTON), H, charge 1, SMILES [H+]
- glycerol (MNXM89612; chebi:17754), C3H8O3, charge 0, SMILES OCC(O)CO
- prostaglandin D2-1-glycerol ester (MNXM31979; chebi:85232), C23H38O7, charge 0, SMILES CCCCC[C@H](O)/C=C/[C@H]1C(=O)C[C@H](O)[C@@H]1C/C=C\CCCC(=O)OCC(O)CO
- H2O (WATER; mnx:WATER), H2O, charge 0, SMILES [H]O[H]

The same reaction in each source database:
- Rhea 45412: prostaglandin D2-1-glycerol ester + H2O = prostaglandin D2 + glycerol + H(+)
